MNXR131938: angiotensin-converting enzyme 2

Reaction: Lys-Arg-Pro-Pro-Gly-Phe-Ser-Pro + L-phenylalanine = Lys-des-Arg9-bradykinin + H2O
Not balanced or not checked.
EC numbers: 3.4.17.23 (angiotensin-converting enzyme 2)

The same reaction in each source database:
- SABIO-RK 13315: H2O + Lys-des-Arg9-bradykinin = L-Phenylalanine + Lys-Arg-Pro-Pro-Gly-Phe-Ser-Pro
